Role of ATF5 in the survival of B cells during stress
ATF5 regulates β-cell survival during stress. Christine A. Juliana, et al. Proc Natl Acad Sci U S A. 2017 Feb 7;114(6):1341-1346. PMC5307469, F7

Role of ATF5 in the survival of β cells during stress. Our findings place ATF5 within the PDX1–ATF4–4EBP1 regulatory pathway, downstream of and parallel to ATF4. ATF5 regulates 4ebp1, a negative regulator of translation. In response to stress, 4EBP1 binds to EIF4E, preventing it from joining the cap-dependent translation initiation complex, thereby inhibiting global translation. Global translation and protein load on the ER decrease, allowing the cell to restore homeostasis and survive.

Automatic matches of the figure's words to Homo sapiens gene names (unchecked): ATF4, PDX1, ATF5
